The Wnt signaling pathway in cancer cells
Wnt signaling pathways in urological cancers: past decades and still growing. Shahana Majid, et al. Mol Cancer. 2012;11:7-7. PMC3293036, F1

Schematic representation of the Wnt signaling pathway in cancer cells. In the presence of active Wnt, β-catenin accumulates in the cytoplasm, then localizes to the nucleus, and activates transcription together with TCF/LEF transcription factors. Negative regulators are depicted in red and positive regulators in green. Activation of the mTOR pathway is also directly regulated by Wnt-dependent downregulation of GSK3 kinase activity which is depicted in yellow.

Automatic matches of the figure's words to Homo sapiens gene names (unchecked): LRP6, LRP5, TSC2, RHEB, GSK3B, TSC1, APC, MTOR
